A KEGG ortholog group

Reactions catalysed:
- N-Demethyl-desepoxymaytansinol + 2-Methylpropanoyl-CoA <=> N-Demethyl-desepoxyansamitocin P-3 + CoA (R09854)

Pathways:
- Biosynthesis of ansamycins (map01051)
- Type I polyketide structures (map01052)
- Biosynthesis of secondary metabolites (map01110)

This ortholog is 3-O-acyltransferase.
KEGG ortholog K16036
Symbol: asm19
